beta-D-apiofuranosyl-(1->6)-D-glucopyranose (cpd39937) in ModelSEED biochemistry

formula C11H20O10, charge 0; SMILES OC[C@@]1(O)CO[C@@H](OC[C@H]2OC(O)[C@H](O)[C@@H](O)[C@@H]2O)[C@@H]1O; InChIKey MRAAUGYJHQVNBA-SMALESJGSA-N

Synonyms: 3-C-(hydroxymethyl)-beta-D-glycero-tetrofuranosyl-(1->6)-beta-D-glucopyranoe; 6-O-[(2R,3R,4R)-3,4-dihydroxy-4-(hydroxymethyl)tetrahydrofuran-2-yl]-D-glucopyranose

ChEBI 55406

Formed in:
- H2O + dalnigrein beta-D-apiofuranosyl-(1->6)-beta-D-glucopyranoside <=> H+ + dalnigrein + beta-D-apiofuranosyl-(1->6)-D-glucopyranose (rxn49416)
- H2O + dalpatein beta-D-apiofuranosyl-(1->6)-beta-D-glucopyranoside <=> H+ + 6,2'-dimethoxy-4',5'-methylenedioxyisoflavone + beta-D-apiofuranosyl-(1->6)-D-glucopyranose (rxn51821)